MNXR166233: hexokinase

Reaction: a D-hexose 6-phosphate (MNXM1564802) + ADP (MNXM40333) = ATP (MNXM3) + a D-hexose (MNXM727749)
Not balanced or not checked.
Compounds:
- a D-hexose 6-phosphate (MNXM1564802; chebi:229467)
- ADP (MNXM40333; chebi:456216), C10H12N5O10P2, charge -3, SMILES NC1=NC=NC2=C1N=CN2[C@@H]1O[C@H](COP(=O)([O-])OP(=O)([O-])[O-])[C@@H](O)[C@H]1O
- ATP (MNXM3; chebi:30616), C10H12N5O13P3, charge -4, SMILES NC1=NC=NC2=C1N=CN2[C@@H]1O[C@H](COP(=O)([O-])OP(=O)([O-])OP(=O)([O-])[O-])[C@@H](O)[C@H]1O
- a D-hexose (MNXM727749; chebi:4194)
EC numbers: 2.7.1.1 (hexokinase)

The same reaction in each source database:
- Rhea 22740: a D-hexose + ATP = a D-hexose 6-phosphate + ADP + H(+)
